MNXR165471: N-acylmannosamine 1-dehydrogenase

Reaction: NADH (MNXM10) + an N-acyl-D-mannosaminolactone (MNXM5235) = an N-acyl-D-mannosamine (MNXM731941) + NAD(+) (MNXM8)
Not balanced or not checked.
EC numbers: 1.1.1.233 (N-acylmannosamine 1-dehydrogenase)

The same reaction in each source database:
- Rhea 11540: an N-acyl-D-mannosamine + NAD(+) = an N-acyl-D-mannosaminolactone + NADH + H(+)
